Members of one enzyme class:

- receptor protein-tyrosine kinase. L-tyrosyl-[protein] + ATP = O-phospho-L-tyrosyl-[protein] + ADP + H(+)
- non-specific protein-tyrosine kinase. L-tyrosyl-[protein] + ATP = O-phospho-L-tyrosyl-[protein] + ADP + H(+)
- bacterial tyrosine kinase. L-tyrosyl-[protein] + ATP = O-phospho-L-tyrosyl-[protein] + ADP + H(+)
- [Src-family] C-terminal protein kinase. ATP + [a protein]-(L-tyrosine) = ADP + [a protein]-(L-tyrosine)-phosphate. The optimal peptide substrate contains the sequence (relative to the phosphorylated tyrosine): Glu-Glu-Asp/Glu-Ile-Tyr-Phe-Phe-Phe-Phe. Physiological substrates are C-terminal tail of Src-family protein kinases

These make up enzyme class EC 2.7.10.-: Transferases > Transferring phosphorus-containing groups > Protein-tyrosine kinases.
